Mentha herb (JP18)
KEGG drug D05431
Also called: Peppermint (NF)

Properties:
Source: Mentha arvensis, Mentha haplocalyx, Mentha x piperita
Component: l-Menthol, (-)-Menthyl acetate, l-Menthone, 1,8-cineole, beta-caryophyllene, Isomenthone, Germacrene-D, Piperitone, Pulegone, alpha-Pinene, d-Limonene, (+)-Neomenthol, Comphene, Piperitenone, Menthenone

Efficacy:
Antiseptic, Choleretic, Pharmaceutic aid (perfume)

Classification:
Therapeutic category of drugs in Japan > 5  Crude drugs and Chinese medicine formulations > 51  Crude drugs > 510  Crude drugs > 5100  Crude drugs
Classification of Japanese OTC drugs > Agents for nervous and sensory systems > 01 Cold remedy (oral use)
Classification of Japanese OTC drugs > Agents for digestive organs > 11 Stomachics
Risk category of Japanese OTC drugs > Third-class OTC drugs > Crude drugs > Peppermint
Traditional Chinese Medicine in Japan > Crude drugs > Diaphoretic drugs > Diaphoretic drugs pungent in flavor and cool in property
Traditional Chinese Medicine in Japan > Crude drugs > Drugs for external use > Drugs for external use
Crude drugs > Dicot plants: asterids > Lamiaceae (mint family)
Drugs listed in the Japanese Pharmacopoeia > Crude drugs

Comment:
Lamiaceae (mint family) Mentha arvensis aerial part
Major component: l-Menthol
Therapeutic category: 5100
Product: D05431<JP>

Cross-references:
PubChem: 17398300
